Ortholog: thrombospondin type-1 domain-containing protein 4
KEGG ortholog K23377
Symbol: THSD4, ADAMTSL6

[Pathways]
- TGF-beta signaling pathway (map04350)

[Diseases]
- Familial thoracic aortic aneurysm and dissection (H00801)

[Functional classification]
- KEGG Orthology (KO) > Brite Hierarchies > Protein families: signaling and cellular processes > Domain-containing proteins not elsewhere classified
- Domain-containing proteins not elsewhere classified > Thrombospondin domain-containing proteins > ADAMTS-like proteins

[Genes in model organisms]
- Homo sapiens (human): THSD4
- Mus musculus (house mouse): Thsd4
- Drosophila melanogaster (fruit fly): loh
- Rattus norvegicus (rat): Thsd4
- Danio rerio (zebrafish): adamtsl7

[Cross-references]
- GO: 0005201

[References]
- Tsutsui K et al. ADAMTSL-6 is a novel extracellular matrix protein that binds to fibrillin-1 and promotes fibrillin-1 fibril formation. J Biol Chem 285:4870-82 (2010) PMID:19940141
